Organism: Pseudomonas aeruginosa PAO1
Location: Cytoplasmic
General function: phosphorelay signal transduction system, regulation of transcription, DNA-templated
Specific function: DNA binding

## Gene Ontology
Function: DNA binding
Process: phosphorelay signal transduction system; regulation of transcription, DNA-templated

Protein: probable two-component response regulator (PA1157)